Ortholog: 20S proteasome subunit beta 7
KEGG ortholog K02736
Symbol: PSMB4
EC: 3.4.25.1

Pathways:
Proteasome (map03050)
Alzheimer disease (map05010)
Parkinson disease (map05012)
Amyotrophic lateral sclerosis (map05014)
Huntington disease (map05016)
Spinocerebellar ataxia (map05017)
Prion disease (map05020)
Pathways of neurodegeneration - multiple diseases (map05022)

Diseases:
Proteasome-associated autoinflammatory syndrome (H02532)

Functional classification:
KEGG Orthology (KO) > Brite Hierarchies > Protein families: metabolism > Peptidases and inhibitors
KEGG Orthology (KO) > Brite Hierarchies > Protein families: genetic information processing > Proteasome
Enzymes > 3. Hydrolases > 3.4  Acting on peptide bonds (peptidases) > 3.4.25  Threonine endopeptidases > 3.4.25.1  proteasome endopeptidase complex
Peptidases and inhibitors > Threonine peptidases > Family T1: proteasome family
Proteasome > Eukaryotic proteasome > Core particles (20S proteasome) > beta type subunits

Genes in model organisms:
Homo sapiens (human): PSMB4
Mus musculus (house mouse): Psmb4
Drosophila melanogaster (fruit fly): Prosbeta7
Caenorhabditis elegans (nematode): pbs-7
Saccharomyces cerevisiae (budding yeast): PRE4
Arabidopsis thaliana (thale cress): PBG1
Rattus norvegicus (rat): Psmb4
Danio rerio (zebrafish): psmb4
Schizosaccharomyces pombe (fission yeast): pre4
Oryza sativa japonica (Japanese rice): 4347573

Cross-references:
COG: COG0638

References:
Lin Y et al. A novel link between the proteasome pathway and the signal transduction pathway of the bone morphogenetic proteins (BMPs). BMC Cell Biol 3:15 (2002) doi:10.1186/1471-2121-3-15
Nothwang HG et al. Sequence analyses and inter-species comparisons of three novel human proteasomal subunits, HsN3, HsC7-I and HsC10-II, confine potential proteolytic active-site residues. Biochim Biophys Acta 1219:361-8 (1994) PMID:7918633
